Left side:
- juglone: CHEBI:15794; formula C10H6O3, charge 0; SMILES O=C1C=CC(=O)c2c(O)cccc21
- H2O [water]: CHEBI:15377; formula H2O, charge 0; SMILES O
Right side:
- naphthalene-1,2,4,8-tetrol: CHEBI:133723; formula C10H8O4, charge 0; SMILES Oc1cc(O)c2cccc(O)c2c1O
Reaction SMILES (left to right): O=C1C=CC(=O)C2=C1C=CC=C2O.[H]O[H]>>OC1=CC(O)=C(O)C2=C1C=CC=C2O
Status: approved, chemically balanced.

Literature: PMID:4041238

These participants make up RHEA:50748: juglone + H2O = naphthalene-1,2,4,8-tetrol
Cross-references: MetaCyc RXN-18102; KEGG R11495
Comment: RHEA:50748 part of RHEA:18745
